Regulated entity: LSR
Type: protein
Organism: Homo sapiens
Identifier: Q86X29
Protein name: Lipolysis-stimulated lipoprotein receptor

Curated causal relations that act on it:
- PTK2B (Protein-tyrosine kinase 2-beta) up-regulates the activity of LSR by phosphorylation.
  Evidence (PMID 31574128; Homo sapiens): Pyk2 enhances LSR and tricellulin localization to tTJs. Pyk2-dependent phosphorylation of LSR enhances localization of LSR and tricellulin at tricellular tight junctions.